Caption: Biosynthetic pathway for production of polyamine.
Paper: Study of the effects of oral zinc supplementation on peroxynitrite levels, arginase activity and NO synthase activity in seminal plasma of Iraqi asthenospermic patients. Mahmoud Hussein Hadwan, et al. Reprod Biol Endocrinol. 2014;12:1-1. PMC3882288, F2
Pathway figure: Biosynthetic pathway for production of polyamine
